Relations of Homo sapiens ZNF407-AS1 in Comparative Toxicogenomics Database, through Pathway Commons

ZNF407-AS1 is affected by atrazine [PMID 22378314]; avobenzone [PMID 31016361]; butanal [PMID 26079696]; methylmercury chloride [PMID 28001369]; rotenone [PMID 29955902]; tunicamycin [PMID 29453283]; valproic acid [PMID 29154799].